CD81
Organism: Homo sapiens

Complexes listed under this subunit:
1. CD19, CD81 [PDB; PDB:7jic]
2. IFITM1, CD19, CR2, CD81 [KEGG-MEDICUS]
3. CD81 x2 [PDB; PDB:5m2c, PDB:6u9s, PDB:6ejm, PDB:5m4r, PDB:3x0e, PDB:5m3d, PDB:5m33, PDB:6ek2]